BRD2
Type: protein
Organism: Homo sapiens
Identifier: P25440
Protein name: Bromodomain-containing protein 2

Targets:
- BRD2 up-regulates the activity of TP53BP1 by relocalization. PMID 29018219
- BRD2 up-regulates the activity of ZMYND8 by relocalization. PMID 29018219